One subsystem of Human-GEM, a genome-scale metabolic model of Homo sapiens: 4012 reactions and 533 genes (part 3 of 22).

reaction | equation | compartment | EC | gene rule | PMID
transport of GSH (cytosol to extracellular) and prostaglandin H2 (extracellular to cytosol) | GSH [cytosol] + HCO3- [cytosol] + prostaglandin H2 [extracellular] <=> GSH [extracellular] + HCO3- [extracellular] + prostaglandin H2 [cytosol] | several | - | SLCO2A1 | 11076394, 11076396, 14579113
transport of GSH (cytosol to extracellular) and prostaglandin I2 (extracellular to cytosol) | GSH [cytosol] + HCO3- [cytosol] + prostaglandin I2 [extracellular] <=> GSH [extracellular] + HCO3- [extracellular] + prostaglandin I2 [cytosol] | several | - | SLCO2A1 | 11076394, 11076396, 14579113
transport of LTD4 (extracellular to cytosol) | HCO3- [cytosol] + LTD4 [extracellular] + S-glutathionyl-2-4-dinitrobenzene [cytosol] <=> HCO3- [extracellular] + LTD4 [cytosol] + S-glutathionyl-2-4-dinitrobenzene [extracellular] | several | - | SLCO1B1 | 14579113, 11076396
transport of LTD4 (extracellular to cytosol) and S-glutathionyl-ethacrynic acid (cytosol to extracellular) | HCO3- [cytosol] + LTD4 [extracellular] + S-glutathionyl-ethacrynic acid [cytosol] <=> HCO3- [extracellular] + LTD4 [cytosol] + S-glutathionyl-ethacrynic acid [extracellular] | several | - | SLCO1B1 | 14579113, 11076396
transport of S-glutathionyl-2-4-dinitrobenzene (cytosol to extracellular) and thromboxane B2 (extracellular to cytosol) | HCO3- [cytosol] + S-glutathionyl-2-4-dinitrobenzene [cytosol] + thromboxane B2 [extracellular] <=> HCO3- [extracellular] + S-glutathionyl-2-4-dinitrobenzene [extracellular] + thromboxane B2 [cytosol] | several | - | SLCO1B1 | 14579113, 11076396
transport of S-glutathionyl-ethacrynic acid (cytosol to extracellular) and thromboxane B2 (extracellular to cytosol) | HCO3- [cytosol] + S-glutathionyl-ethacrynic acid [cytosol] + thromboxane B2 [extracellular] <=> HCO3- [extracellular] + S-glutathionyl-ethacrynic acid [extracellular] + thromboxane B2 [cytosol] | several | - | SLCO1B1 | 14579113, 11076396
transport of leukotriene A4 (extracellular to cytosol) and S-glutathionyl-2-4-dinitrobenzene (cytosol to extracellular) | HCO3- [cytosol] + leukotriene A4 [extracellular] + S-glutathionyl-2-4-dinitrobenzene [cytosol] <=> HCO3- [extracellular] + leukotriene A4 [cytosol] + S-glutathionyl-2-4-dinitrobenzene [extracellular] | several | - | SLCO1B1 | 14579113, 11076396
transport of leukotriene A4 (extracellular to cytosol) and S-glutathionyl-ethacrynic acid (cytosol to extracellular) | HCO3- [cytosol] + leukotriene A4 [extracellular] + S-glutathionyl-ethacrynic acid [cytosol] <=> HCO3- [extracellular] + leukotriene A4 [cytosol] + S-glutathionyl-ethacrynic acid [extracellular] | several | - | SLCO1B1 | 14579113, 11076396
transport of leukotriene B4 (extracellular to cytosol) and S-glutathionyl-2-4-dinitrobenzene (cytosol to extracellular) | HCO3- [cytosol] + leukotriene B4 [extracellular] + S-glutathionyl-2-4-dinitrobenzene [cytosol] <=> HCO3- [extracellular] + leukotriene B4 [cytosol] + S-glutathionyl-2-4-dinitrobenzene [extracellular] | several | - | SLCO1B1 | 14579113, 11076396
transport of leukotriene B4 (extracellular to cytosol) and S-glutathionyl-ethacrynic acid (cytosol to extracellular) | HCO3- [cytosol] + leukotriene B4 [extracellular] + S-glutathionyl-ethacrynic acid [cytosol] <=> HCO3- [extracellular] + leukotriene B4 [cytosol] + S-glutathionyl-ethacrynic acid [extracellular] | several | - | SLCO1B1 | 14579113, 11076396
transport of leukotriene E4 (extracellular to cytosol) and S-glutathionyl-2-4-dinitrobenzene (cytosol to extracellular) | HCO3- [cytosol] + leukotriene E4 [extracellular] + S-glutathionyl-2-4-dinitrobenzene [cytosol] <=> HCO3- [extracellular] + leukotriene E4 [cytosol] + S-glutathionyl-2-4-dinitrobenzene [extracellular] | several | - | SLCO1B1 | 14579113, 11076396
transport of leukotriene E4 (extracellular to cytosol) and S-glutathionyl-ethacrynic acid (cytosol to extracellular) | HCO3- [cytosol] + leukotriene E4 [extracellular] + S-glutathionyl-ethacrynic acid [cytosol] <=> HCO3- [extracellular] + leukotriene E4 [cytosol] + S-glutathionyl-ethacrynic acid [extracellular] | several | - | SLCO1B1 | 14579113, 11076396
transport of leukotriene F4 (extracellular to cytosol) and S-glutathionyl-2-4-dinitrobenzene (cytosol to extracellular) | HCO3- [cytosol] + leukotriene F4 [extracellular] + S-glutathionyl-2-4-dinitrobenzene [cytosol] <=> HCO3- [extracellular] + leukotriene F4 [cytosol] + S-glutathionyl-2-4-dinitrobenzene [extracellular] | several | - | SLCO1B1 | 14579113, 11076396
transport of leukotriene F4 (extracellular to cytosol) and S-glutathionyl-ethacrynic acid (cytosol to extracellular) | HCO3- [cytosol] + leukotriene F4 [extracellular] + S-glutathionyl-ethacrynic acid [cytosol] <=> HCO3- [extracellular] + leukotriene F4 [cytosol] + S-glutathionyl-ethacrynic acid [extracellular] | several | - | SLCO1B1 | 14579113, 11076396
transport of prostaglandin A1 (extracellular to cytosol) and S-glutathionyl-2-4-dinitrobenzene (cytosol to extracellular) | HCO3- [cytosol] + prostaglandin A1 [extracellular] + S-glutathionyl-2-4-dinitrobenzene [cytosol] <=> HCO3- [extracellular] + prostaglandin A1 [cytosol] + S-glutathionyl-2-4-dinitrobenzene [extracellular] | several | - | SLCO1B1 | 14579113, 11076396
transport of prostaglandin A1 (extracellular to cytosol) and S-glutathionyl-ethacrynic acid (cytosol to extracellular) | HCO3- [cytosol] + prostaglandin A1 [extracellular] + S-glutathionyl-ethacrynic acid [cytosol] <=> HCO3- [extracellular] + prostaglandin A1 [cytosol] + S-glutathionyl-ethacrynic acid [extracellular] | several | - | SLCO1B1 | 14579113, 11076396
transport of prostaglandin A2 (extracellular to cytosol) and S-glutathionyl-2-4-dinitrobenzene (cytosol to extracellular) | HCO3- [cytosol] + prostaglandin A2 [extracellular] + S-glutathionyl-2-4-dinitrobenzene [cytosol] <=> HCO3- [extracellular] + prostaglandin A2 [cytosol] + S-glutathionyl-2-4-dinitrobenzene [extracellular] | several | - | SLCO1B1 | 14579113, 11076396
transport of prostaglandin A2 (extracellular to cytosol) and S-glutathionyl-ethacrynic acid (cytosol to extracellular) | HCO3- [cytosol] + prostaglandin A2 [extracellular] + S-glutathionyl-ethacrynic acid [cytosol] <=> HCO3- [extracellular] + prostaglandin A2 [cytosol] + S-glutathionyl-ethacrynic acid [extracellular] | several | - | SLCO1B1 | 14579113, 11076396
transport of prostaglandin B1 (extracellular to cytosol) and S-glutathionyl-2-4-dinitrobenzene (cytosol to extracellular) | HCO3- [cytosol] + prostaglandin B1 [extracellular] + S-glutathionyl-2-4-dinitrobenzene [cytosol] <=> HCO3- [extracellular] + prostaglandin B1 [cytosol] + S-glutathionyl-2-4-dinitrobenzene [extracellular] | several | - | SLCO1B1 | 14579113, 11076396
transport of prostaglandin B1 (extracellular to cytosol) and S-glutathionyl-ethacrynic acid (cytosol to extracellular) | HCO3- [cytosol] + prostaglandin B1 [extracellular] + S-glutathionyl-ethacrynic acid [cytosol] <=> HCO3- [extracellular] + prostaglandin B1 [cytosol] + S-glutathionyl-ethacrynic acid [extracellular] | several | - | SLCO1B1 | 14579113, 11076396
transport of prostaglandin B2 (extracellular to cytosol) and S-glutathionyl-2-4-dinitrobenzene (cytosol to extracellular) | HCO3- [cytosol] + prostaglandin B2 [extracellular] + S-glutathionyl-2-4-dinitrobenzene [cytosol] <=> HCO3- [extracellular] + prostaglandin B2 [cytosol] + S-glutathionyl-2-4-dinitrobenzene [extracellular] | several | - | SLCO1B1 | 14579113, 11076396
transport of prostaglandin B2 (extracellular to cytosol) and S-glutathionyl-ethacrynic acid (cytosol to extracellular) | HCO3- [cytosol] + prostaglandin B2 [extracellular] + S-glutathionyl-ethacrynic acid [cytosol] <=> HCO3- [extracellular] + prostaglandin B2 [cytosol] + S-glutathionyl-ethacrynic acid [extracellular] | several | - | SLCO1B1 | 14579113, 11076396
transport of prostaglandin C1 (extracellular to cytosol) and S-glutathionyl-2-4-dinitrobenzene (cytosol to extracellular) | HCO3- [cytosol] + prostaglandin C1 [extracellular] + S-glutathionyl-2-4-dinitrobenzene [cytosol] <=> HCO3- [extracellular] + prostaglandin C1 [cytosol] + S-glutathionyl-2-4-dinitrobenzene [extracellular] | several | - | SLCO1B1 | 14579113, 11076396
transport of prostaglandin C1 (extracellular to cytosol) and S-glutathionyl-ethacrynic acid (cytosol to extracellular) | HCO3- [cytosol] + prostaglandin C1 [extracellular] + S-glutathionyl-ethacrynic acid [cytosol] <=> HCO3- [extracellular] + prostaglandin C1 [cytosol] + S-glutathionyl-ethacrynic acid [extracellular] | several | - | SLCO1B1 | 14579113, 11076396
transport of prostaglandin C2 (extracellular to cytosol) and S-glutathionyl-2-4-dinitrobenzene (cytosol to extracellular) | HCO3- [cytosol] + prostaglandin C2 [extracellular] + S-glutathionyl-2-4-dinitrobenzene [cytosol] <=> HCO3- [extracellular] + prostaglandin C2 [cytosol] + S-glutathionyl-2-4-dinitrobenzene [extracellular] | several | - | SLCO1B1 | 14579113, 11076396
transport of prostaglandin C2 (extracellular to cytosol) and S-glutathionyl-ethacrynic acid (cytosol to extracellular) | HCO3- [cytosol] + prostaglandin C2 [extracellular] + S-glutathionyl-ethacrynic acid [cytosol] <=> HCO3- [extracellular] + prostaglandin C2 [cytosol] + S-glutathionyl-ethacrynic acid [extracellular] | several | - | SLCO1B1 | 14579113, 11076396
transport of prostaglandin D1 (extracellular to cytosol) and S-glutathionyl-2-4-dinitrobenzene (cytosol to extracellular) | HCO3- [cytosol] + prostaglandin D1 [extracellular] + S-glutathionyl-2-4-dinitrobenzene [cytosol] <=> HCO3- [extracellular] + prostaglandin D1 [cytosol] + S-glutathionyl-2-4-dinitrobenzene [extracellular] | several | - | SLCO1B1 | 14579113, 11076396
transport of prostaglandin D1 (extracellular to cytosol) and S-glutathionyl-ethacrynic acid (cytosol to extracellular) | HCO3- [cytosol] + prostaglandin D1 [extracellular] + S-glutathionyl-ethacrynic acid [cytosol] <=> HCO3- [extracellular] + prostaglandin D1 [cytosol] + S-glutathionyl-ethacrynic acid [extracellular] | several | - | SLCO1B1 | 14579113, 11076396
transport of prostaglandin D2 (extracellular to cytosol) and S-glutathionyl-2-4-dinitrobenzene (cytosol to extracellular) | HCO3- [cytosol] + prostaglandin D2 [extracellular] + S-glutathionyl-2-4-dinitrobenzene [cytosol] <=> HCO3- [extracellular] + prostaglandin D2 [cytosol] + S-glutathionyl-2-4-dinitrobenzene [extracellular] | several | - | SLCO1B1 | 14579113, 11076396
transport of prostaglandin D2 (extracellular to cytosol) and S-glutathionyl-ethacrynic acid (cytosol to extracellular) | HCO3- [cytosol] + prostaglandin D2 [extracellular] + S-glutathionyl-ethacrynic acid [cytosol] <=> HCO3- [extracellular] + prostaglandin D2 [cytosol] + S-glutathionyl-ethacrynic acid [extracellular] | several | - | SLCO1B1 | 14579113, 11076396
transport of prostaglandin D3 (extracellular to cytosol) and S-glutathionyl-2-4-dinitrobenzene (cytosol to extracellular) | HCO3- [cytosol] + prostaglandin D3 [extracellular] + S-glutathionyl-2-4-dinitrobenzene [cytosol] <=> HCO3- [extracellular] + prostaglandin D3 [cytosol] + S-glutathionyl-2-4-dinitrobenzene [extracellular] | several | - | SLCO1B1 | 14579113, 11076396
transport of prostaglandin D3 (extracellular to cytosol) and S-glutathionyl-ethacrynic acid (cytosol to extracellular) | HCO3- [cytosol] + prostaglandin D3 [extracellular] + S-glutathionyl-ethacrynic acid [cytosol] <=> HCO3- [extracellular] + prostaglandin D3 [cytosol] + S-glutathionyl-ethacrynic acid [extracellular] | several | - | SLCO1B1 | 14579113, 11076396
transport of prostaglandin E1 (extracellular to cytosol) and S-glutathionyl-2-4-dinitrobenzene (cytosol to extracellular) | HCO3- [cytosol] + prostaglandin E1 [extracellular] + S-glutathionyl-2-4-dinitrobenzene [cytosol] <=> HCO3- [extracellular] + prostaglandin E1 [cytosol] + S-glutathionyl-2-4-dinitrobenzene [extracellular] | several | - | SLCO1B1 | 14579113, 11076396
transport of prostaglandin E1 (extracellular to cytosol) and S-glutathionyl-ethacrynic acid (cytosol to extracellular) | HCO3- [cytosol] + prostaglandin E1 [extracellular] + S-glutathionyl-ethacrynic acid [cytosol] <=> HCO3- [extracellular] + prostaglandin E1 [cytosol] + S-glutathionyl-ethacrynic acid [extracellular] | several | - | SLCO1B1 | 14579113, 11076396
transport of prostaglandin E3 (extracellular to cytosol) and S-glutathionyl-2-4-dinitrobenzene (cytosol to extracellular) | HCO3- [cytosol] + prostaglandin E3 [extracellular] + S-glutathionyl-2-4-dinitrobenzene [cytosol] <=> HCO3- [extracellular] + prostaglandin E3 [cytosol] + S-glutathionyl-2-4-dinitrobenzene [extracellular] | several | - | SLCO1B1 | 14579113, 11076396
transport of prostaglandin E3 (extracellular to cytosol) and S-glutathionyl-ethacrynic acid (cytosol to extracellular) | HCO3- [cytosol] + prostaglandin E3 [extracellular] + S-glutathionyl-ethacrynic acid [cytosol] <=> HCO3- [extracellular] + prostaglandin E3 [cytosol] + S-glutathionyl-ethacrynic acid [extracellular] | several | - | SLCO1B1 | 14579113, 11076396
transport of prostaglandin F1alpha (extracellular to cytosol) and S-glutathionyl-2-4-dinitrobenzene (cytosol to extracellular) | HCO3- [cytosol] + prostaglandin F1alpha [extracellular] + S-glutathionyl-2-4-dinitrobenzene [cytosol] <=> HCO3- [extracellular] + prostaglandin F1alpha [cytosol] + S-glutathionyl-2-4-dinitrobenzene [extracellular] | several | - | SLCO1B1 | 14579113, 11076396
transport of prostaglandin F1alpha (extracellular to cytosol) and S-glutathionyl-ethacrynic acid (cytosol to extracellular) | HCO3- [cytosol] + prostaglandin F1alpha [extracellular] + S-glutathionyl-ethacrynic acid [cytosol] <=> HCO3- [extracellular] + prostaglandin F1alpha [cytosol] + S-glutathionyl-ethacrynic acid [extracellular] | several | - | SLCO1B1 | 14579113, 11076396
transport of prostaglandin F2alpha (extracellular to cytosol) and S-glutathionyl-2-4-dinitrobenzene (cytosol to extracellular) | HCO3- [cytosol] + prostaglandin F2alpha [extracellular] + S-glutathionyl-2-4-dinitrobenzene [cytosol] <=> HCO3- [extracellular] + prostaglandin F2alpha [cytosol] + S-glutathionyl-2-4-dinitrobenzene [extracellular] | several | - | SLCO1B1 | 14579113, 11076396
transport of prostaglandin F2alpha (extracellular to cytosol) and S-glutathionyl-ethacrynic acid (cytosol to extracellular) | HCO3- [cytosol] + prostaglandin F2alpha [extracellular] + S-glutathionyl-ethacrynic acid [cytosol] <=> HCO3- [extracellular] + prostaglandin F2alpha [cytosol] + S-glutathionyl-ethacrynic acid [extracellular] | several | - | SLCO1B1 | 14579113, 11076396
transport of prostaglandin F2beta (extracellular to cytosol) and S-glutathionyl-2-4-dinitrobenzene (cytosol to extracellular) | HCO3- [cytosol] + prostaglandin F2beta [extracellular] + S-glutathionyl-2-4-dinitrobenzene [cytosol] <=> HCO3- [extracellular] + prostaglandin F2beta [cytosol] + S-glutathionyl-2-4-dinitrobenzene [extracellular] | several | - | SLCO1B1 | 14579113, 11076396
transport of prostaglandin F2beta (extracellular to cytosol) and S-glutathionyl-ethacrynic acid (cytosol to extracellular) | HCO3- [cytosol] + prostaglandin F2beta [extracellular] + S-glutathionyl-ethacrynic acid [cytosol] <=> HCO3- [extracellular] + prostaglandin F2beta [cytosol] + S-glutathionyl-ethacrynic acid [extracellular] | several | - | SLCO1B1 | 14579113, 11076396
transport of prostaglandin G2 (extracellular to cytosol) and S-glutathionyl-2-4-dinitrobenzene (cytosol to extracellular) | HCO3- [cytosol] + prostaglandin G2 [extracellular] + S-glutathionyl-2-4-dinitrobenzene [cytosol] <=> HCO3- [extracellular] + prostaglandin G2 [cytosol] + S-glutathionyl-2-4-dinitrobenzene [extracellular] | several | - | SLCO1B1 | 14579113, 11076396
transport of prostaglandin G2 (extracellular to cytosol) and S-glutathionyl-ethacrynic acid (cytosol to extracellular) | HCO3- [cytosol] + prostaglandin G2 [extracellular] + S-glutathionyl-ethacrynic acid [cytosol] <=> HCO3- [extracellular] + prostaglandin G2 [cytosol] + S-glutathionyl-ethacrynic acid [extracellular] | several | - | SLCO1B1 | 14579113, 11076396
transport of prostaglandin H2 (extracellular to cytosol) and S-glutathionyl-2-4-dinitrobenzene (cytosol to extracellular) | HCO3- [cytosol] + prostaglandin H2 [extracellular] + S-glutathionyl-2-4-dinitrobenzene [cytosol] <=> HCO3- [extracellular] + prostaglandin H2 [cytosol] + S-glutathionyl-2-4-dinitrobenzene [extracellular] | several | - | SLCO1B1 | 14579113, 11076396
transport of prostaglandin H2 (extracellular to cytosol) and S-glutathionyl-ethacrynic acid (cytosol to extracellular) | HCO3- [cytosol] + prostaglandin H2 [extracellular] + S-glutathionyl-ethacrynic acid [cytosol] <=> HCO3- [extracellular] + prostaglandin H2 [cytosol] + S-glutathionyl-ethacrynic acid [extracellular] | several | - | SLCO1B1 | 14579113, 11076396
transport of prostaglandin I2 (extracellular to cytosol) and S-glutathionyl-2-4-dinitrobenzene (cytosol to extracellular) | HCO3- [cytosol] + prostaglandin I2 [extracellular] + S-glutathionyl-2-4-dinitrobenzene [cytosol] <=> HCO3- [extracellular] + prostaglandin I2 [cytosol] + S-glutathionyl-2-4-dinitrobenzene [extracellular] | several | - | SLCO1B1 | 14579113, 11076396
transport of prostaglandin I2 (extracellular to cytosol) and S-glutathionyl-ethacrynic acid (cytosol to extracellular) | HCO3- [cytosol] + prostaglandin I2 [extracellular] + S-glutathionyl-ethacrynic acid [cytosol] <=> HCO3- [extracellular] + prostaglandin I2 [cytosol] + S-glutathionyl-ethacrynic acid [extracellular] | several | - | SLCO1B1 | 14579113, 11076396
Transport of Phosphoenolpyruvate | HCO3- [extracellular] + PEP [cytosol] <=> HCO3- [cytosol] + PEP [extracellular] | several | - | - | -
transport of taurocholate (extracellular to cytosol) | HCO3- [cytosol] + taurocholate [extracellular] => HCO3- [extracellular] + taurocholate [cytosol] | several | - | SLCO1A2 or SLCO4A1 or SLCO1B3 or SLCO1B1 | -
Folate Transport by OATP | folate [extracellular] + HCO3- [cytosol] <=> folate [cytosol] + HCO3- [extracellular] | several | - | SLCO1A2 or SLCO1B1 | -
transport of folate (cytosol to extracellular) and hydroxide (extracellular to cytosol) | folate [cytosol] + hydroxide [extracellular] <=> folate [extracellular] + hydroxide [cytosol] | several | - | SLC19A1 | 9602167
transport of folate (extracellular to cytosol) | folate [extracellular] => folate [cytosol] | several | - | FOLR1 or FOLR3 or FOLR2 | 14739191, 14977409, 14998787, 16109384, 16171773, 16750224
transport of folate (cytosol to mitochondria) | folate [cytosol] => folate [mitochondria] | several | - | - | 14739191, 14977409, 14998787, 16109384, 16171773, 16750224
Folate Transport via Anion Antiport | folate [extracellular] + H2O [cytosol] <=> folate [cytosol] + H2O [extracellular] | several | - | SLC19A1 | 11375437, 14770311
Folate Transport by ABCa11 | ATP [cytosol] + folate [cytosol] + H2O [cytosol] => ADP [cytosol] + folate [extracellular] + H+ [cytosol] + Pi [cytosol] | several | - | ABCC2 or ABCC1 or ABCC5 or ABCG2 or ABCC4 | -
Transport of Folate | folate [extracellular] + H+ [extracellular] => folate [cytosol] + H+ [cytosol] | several | - | SLC46A1 | 19762432
Folate Transport by Oat1 | AKG [cytosol] + folate [extracellular] + Na+ [extracellular] <=> AKG [extracellular] + folate [cytosol] + Na+ [cytosol] | several | - | SLC22A6 | -
transport of AKG (extracellular to cytosol) | AKG [extracellular] + 3 Na+ [extracellular] => AKG [cytosol] + 3 Na+ [cytosol] | several | - | SLC13A3 | 12739168, 12915942
transport of AKG (cytosol to extracellular) and cimetidine (extracellular to cytosol) | AKG [cytosol] + cimetidine [extracellular] => AKG [extracellular] + cimetidine [cytosol] | several | - | SLC22A7 or SLC22A8 or SLC22A6 | -
transport of AKG (cytosol to extracellular) and pyruvate (extracellular to cytosol) | AKG [cytosol] + pyruvate [extracellular] <=> AKG [extracellular] + pyruvate [cytosol] | several | - | SLC16A8 or SLC16A7 or SLC16A3 or SLC16A1 or SLC16A4 or SLC16A5 | 12739169
transport of acetate (extracellular to cytosol) and AKG (cytosol to extracellular) | acetate [extracellular] + AKG [cytosol] <=> acetate [cytosol] + AKG [extracellular] | several | - | SLC16A7 or SLC16A1 or SLC16A4 or SLC16A5 | 12739169
transport of acetate (cytosol to extracellular) and acetoacetate (extracellular to cytosol) | acetate [cytosol] + acetoacetate [extracellular] <=> acetate [extracellular] + acetoacetate [cytosol] | several | - | SLC16A6 or SLC16A7 or SLC16A1 or SLC16A4 or SLC16A5 | 12739169
transport of acetate (extracellular to cytosol) | acetate [extracellular] + Na+ [extracellular] => acetate [cytosol] + Na+ [cytosol] | several | - | - | 12107270, 12739169, 12829793, 17245649, 18375207, 8476015, 8557697, 9786900
transport of 2-hydroxybutyrate (cytosol to extracellular) and acetate (extracellular to cytosol) | 2-hydroxybutyrate [cytosol] + acetate [extracellular] <=> 2-hydroxybutyrate [extracellular] + acetate [cytosol] | several | - | SLC16A7 or SLC16A1 or SLC16A4 or SLC16A5 | 12739169
transport of 2-hydroxybutyrate (cytosol to extracellular) and acetoacetate (extracellular to cytosol) | 2-hydroxybutyrate [cytosol] + acetoacetate [extracellular] <=> 2-hydroxybutyrate [extracellular] + acetoacetate [cytosol] | several | - | SLC16A7 or SLC16A1 or SLC16A4 or SLC16A5 | 12739169
transport of 2-hydroxybutyrate (cytosol to extracellular) and pyruvate (extracellular to cytosol) | 2-hydroxybutyrate [cytosol] + pyruvate [extracellular] <=> 2-hydroxybutyrate [extracellular] + pyruvate [cytosol] | several | - | SLC16A8 or SLC16A7 or SLC16A3 or SLC16A1 or SLC16A4 or SLC16A5 | 12739169
transport of 2-hydroxybutyrate (cytosol to extracellular) and formate (extracellular to cytosol) | 2-hydroxybutyrate [cytosol] + formate [extracellular] <=> 2-hydroxybutyrate [extracellular] + formate [cytosol] | several | - | SLC16A7 or SLC16A1 or SLC16A4 or SLC16A5 | 12739169
transport of 2-hydroxybutyrate (cytosol to extracellular) and propanoate (extracellular to cytosol) | 2-hydroxybutyrate [cytosol] + propanoate [extracellular] <=> 2-hydroxybutyrate [extracellular] + propanoate [cytosol] | several | - | SLC16A7 or SLC16A1 or SLC16A4 or SLC16A5 | 12739169
transport of 2-hydroxybutyrate (cytosol to extracellular) and L-lactate (extracellular to cytosol) | 2-hydroxybutyrate [cytosol] + L-lactate [extracellular] <=> 2-hydroxybutyrate [extracellular] + L-lactate [cytosol] | several | - | SLC16A8 or SLC16A6 or SLC16A7 or SLC16A3 or SLC16A1 or SLC16A4 or SLC16A5 | 12739169
transport of 2-hydroxybutyrate (cytosol to extracellular) and butyrate (extracellular to cytosol) | 2-hydroxybutyrate [cytosol] + butyrate [extracellular] <=> 2-hydroxybutyrate [extracellular] + butyrate [cytosol] | several | - | SLC16A8 or SLC16A7 or SLC16A4 or SLC16A5 | 12739169
transport of 2-hydroxybutyrate (cytosol to extracellular) and retinoate (extracellular to cytosol) | 2-hydroxybutyrate [cytosol] + retinoate [extracellular] <=> 2-hydroxybutyrate [extracellular] + retinoate [cytosol] | several | - | SLC16A8 or SLC16A1 or SLC16A4 or SLC16A5 | 12739169
transport of 2-hydroxybutyrate (cytosol to extracellular) and AKG (extracellular to cytosol) | 2-hydroxybutyrate [cytosol] + AKG [extracellular] <=> 2-hydroxybutyrate [extracellular] + AKG [cytosol] | several | - | SLC16A7 or SLC16A3 or SLC16A1 or SLC16A4 or SLC16A5 | 12739169
transport of (R)-3-hydroxybutanoate (cytosol to extracellular) | (R)-3-hydroxybutanoate [cytosol] + 2-hydroxybutyrate [extracellular] <=> (R)-3-hydroxybutanoate [extracellular] + 2-hydroxybutyrate [cytosol] | several | - | SLC16A6 or SLC16A7 or SLC16A3 or SLC16A1 or SLC16A4 or SLC16A5 | 12739169
transport of (R)-3-hydroxybutanoate (extracellular to cytosol) | (R)-3-hydroxybutanoate [extracellular] + H+ [extracellular] => (R)-3-hydroxybutanoate [cytosol] + H+ [cytosol] | several | - | SLC16A7 or SLC16A3 or SLC16A1 or SLC16A4 or SLC16A5 | 12739169, 18305372
transport of (R)-3-hydroxybutanoate (cytosol to extracellular) and pyruvate (extracellular to cytosol) | (R)-3-hydroxybutanoate [cytosol] + pyruvate [extracellular] <=> (R)-3-hydroxybutanoate [extracellular] + pyruvate [cytosol] | several | - | SLC16A8 or SLC16A7 or SLC16A3 or SLC16A1 or SLC16A4 or SLC16A5 | 12739169
transport of (R)-3-hydroxybutanoate (cytosol to extracellular) and AKG (extracellular to cytosol) | (R)-3-hydroxybutanoate [cytosol] + AKG [extracellular] <=> (R)-3-hydroxybutanoate [extracellular] + AKG [cytosol] | several | - | SLC16A6 or SLC16A7 or SLC16A1 or SLC16A4 or SLC16A5 | 12739169
transport of (R)-3-hydroxybutanoate (cytosol to extracellular) and acetate (extracellular to cytosol) | (R)-3-hydroxybutanoate [cytosol] + acetate [extracellular] <=> (R)-3-hydroxybutanoate [extracellular] + acetate [cytosol] | several | - | SLC16A7 or SLC16A1 or SLC16A4 or SLC16A5 | 12739169
transport of (R)-3-hydroxybutanoate (cytosol to extracellular) and formate (extracellular to cytosol) | (R)-3-hydroxybutanoate [cytosol] + formate [extracellular] <=> (R)-3-hydroxybutanoate [extracellular] + formate [cytosol] | several | - | SLC16A7 or SLC16A1 or SLC16A4 or SLC16A5 | 12739169
transport of (R)-3-hydroxybutanoate (cytosol to extracellular) and propanoate (extracellular to cytosol) | (R)-3-hydroxybutanoate [cytosol] + propanoate [extracellular] <=> (R)-3-hydroxybutanoate [extracellular] + propanoate [cytosol] | several | - | SLC16A7 or SLC16A1 or SLC16A4 or SLC16A5 | 12739169
transport of (R)-3-hydroxybutanoate (cytosol to extracellular) and acetoacetate (extracellular to cytosol) | (R)-3-hydroxybutanoate [cytosol] + acetoacetate [extracellular] <=> (R)-3-hydroxybutanoate [extracellular] + acetoacetate [cytosol] | several | - | SLC16A8 or SLC16A7 or SLC16A1 or SLC16A4 or SLC16A5 | 12739169
transport of (R)-3-hydroxybutanoate (cytosol to extracellular) and L-lactate (extracellular to cytosol) | (R)-3-hydroxybutanoate [cytosol] + L-lactate [extracellular] <=> (R)-3-hydroxybutanoate [extracellular] + L-lactate [cytosol] | several | - | SLC16A8 or SLC16A7 or SLC16A1 or SLC16A4 or SLC16A5 | 12739169
transport of (R)-3-hydroxybutanoate (cytosol to extracellular) and butyrate (extracellular to cytosol) | (R)-3-hydroxybutanoate [cytosol] + butyrate [extracellular] <=> (R)-3-hydroxybutanoate [extracellular] + butyrate [cytosol] | several | - | SLC16A7 or SLC16A3 or SLC16A4 or SLC16A5 | 12739169
transport of (R)-3-hydroxybutanoate (cytosol to extracellular) and retinoate (extracellular to cytosol) | (R)-3-hydroxybutanoate [cytosol] + retinoate [extracellular] <=> (R)-3-hydroxybutanoate [extracellular] + retinoate [cytosol] | several | - | SLC16A8 or SLC16A1 or SLC16A4 or SLC16A5 | 12739169
transport of acetoacetate (cytosol to extracellular) and retinoate (extracellular to cytosol) | acetoacetate [cytosol] + retinoate [extracellular] <=> acetoacetate [extracellular] + retinoate [cytosol] | several | - | SLC16A4 or SLC16A5 | 12739169
transport of acetoacetate (extracellular to cytosol) | acetoacetate [extracellular] + H+ [extracellular] => acetoacetate [cytosol] + H+ [cytosol] | several | - | SLC16A8 or SLC16A6 or SLC16A7 or SLC16A1 or SLC16A4 or SLC16A5 | 12107270, 12739169, 12829793, 17173541, 17245649, 18305372, 18375207, 8476015, 8557697, 9786900
transport of acetoacetate (cytosol to extracellular) and pyruvate (extracellular to cytosol) | acetoacetate [cytosol] + pyruvate [extracellular] <=> acetoacetate [extracellular] + pyruvate [cytosol] | several | - | SLC16A7 or SLC16A3 or SLC16A1 or SLC16A4 or SLC16A5 | 12739169
transport of acetoacetate (cytosol to extracellular) and formate (extracellular to cytosol) | acetoacetate [cytosol] + formate [extracellular] <=> acetoacetate [extracellular] + formate [cytosol] | several | - | SLC16A4 or SLC16A5 | 12739169
transport of acetoacetate (cytosol to extracellular) and propanoate (extracellular to cytosol) | acetoacetate [cytosol] + propanoate [extracellular] <=> acetoacetate [extracellular] + propanoate [cytosol] | several | - | SLC16A8 or SLC16A7 or SLC16A1 or SLC16A4 or SLC16A5 | 12739169
transport of acetoacetate (extracellular to cytosol) and L-lactate (cytosol to extracellular) | acetoacetate [extracellular] + L-lactate [cytosol] <=> acetoacetate [cytosol] + L-lactate [extracellular] | several | - | SLC16A8 or SLC16A7 or SLC16A1 or SLC16A4 or SLC16A5 | 12739169
transport of acetoacetate (extracellular to cytosol) and AKG (cytosol to extracellular) | acetoacetate [extracellular] + AKG [cytosol] <=> acetoacetate [cytosol] + AKG [extracellular] | several | - | SLC16A8 or SLC16A7 or SLC16A1 or SLC16A4 or SLC16A5 | 12739169
transport of acetoacetate (cytosol to extracellular) and butyrate (extracellular to cytosol) | acetoacetate [cytosol] + butyrate [extracellular] <=> acetoacetate [extracellular] + butyrate [cytosol] | several | - | SLC16A8 or SLC16A7 or SLC16A1 or SLC16A4 or SLC16A5 | 12739169
transport of butyrate (extracellular to cytosol) | butyrate [extracellular] <=> butyrate [cytosol] | several | - | SLC27A6 or FABP3 or SLC27A1 or CD36 or FABP2 or FABP1 or FABP7 or FABP5 or SLC27A4 or FABP6 or FABP4 or FABP12 or FABP9 | -
transport of butyrate (cytosol to extracellular) and pyruvate (extracellular to cytosol) | butyrate [cytosol] + pyruvate [extracellular] <=> butyrate [extracellular] + pyruvate [cytosol] | several | - | SLC16A8 or SLC16A7 or SLC16A3 or SLC16A1 or SLC16A4 or SLC16A5 | 12739169
transport of AKG (cytosol to extracellular) and butyrate (extracellular to cytosol) | AKG [cytosol] + butyrate [extracellular] <=> AKG [extracellular] + butyrate [cytosol] | several | - | SLC16A1 or SLC16A4 or SLC16A5 | 12739169
transport of AKG (cytosol to extracellular) and formate (extracellular to cytosol) | AKG [cytosol] + formate [extracellular] <=> AKG [extracellular] + formate [cytosol] | several | - | SLC16A8 or SLC16A7 or SLC16A1 or SLC16A4 or SLC16A5 | 12739169
transport of AKG (cytosol to extracellular) and propanoate (extracellular to cytosol) | AKG [cytosol] + propanoate [extracellular] <=> AKG [extracellular] + propanoate [cytosol] | several | - | SLC16A7 or SLC16A1 or SLC16A4 or SLC16A5 | 12739169
transport of AKG (cytosol to extracellular) and L-lactate (extracellular to cytosol) | AKG [cytosol] + L-lactate [extracellular] <=> AKG [extracellular] + L-lactate [cytosol] | several | - | SLC16A8 or SLC16A7 or SLC16A3 or SLC16A1 or SLC16A4 or SLC16A5 | 12739169
transport of AKG (cytosol to extracellular) and retinoate (extracellular to cytosol) | AKG [cytosol] + retinoate [extracellular] <=> AKG [extracellular] + retinoate [cytosol] | several | - | SLC16A4 or SLC16A5 | 12739169
Transport of Kynurenic Acid | 4-hydroxy-2-quinolinecarboxylic acid [extracellular] + AKG [cytosol] <=> 4-hydroxy-2-quinolinecarboxylic acid [cytosol] + AKG [extracellular] | several | - | SLC22A8 or SLC22A6 | -
Transport of Kynurenic Acid | 4-hydroxy-2-quinolinecarboxylic acid [extracellular] <=> 4-hydroxy-2-quinolinecarboxylic acid [cytosol] | several | - | - | -
Transport of 2-Oxoadipate by Alpha-Ketoglutarate Antiport | 2-oxoadipate [cytosol] + AKG [extracellular] <=> 2-oxoadipate [extracellular] + AKG [cytosol] | several | - | - | -
transport of AKG (cytosol to extracellular) and dehydroepiandrosterone sulfate (extracellular to cytosol) | AKG [cytosol] + dehydroepiandrosterone sulfate [extracellular] => AKG [extracellular] + dehydroepiandrosterone sulfate [cytosol] | several | - | SLC22A7 or SLC22A11 | -
Transport of Homovanillate by Oat3 | AKG [extracellular] + homovanillate [cytosol] <=> AKG [cytosol] + homovanillate [extracellular] | several | - | SLC22A8 | 11967025, 12679720, 21865262
transport of AKG (cytosol to extracellular) and estrone 3-sulfate (extracellular to cytosol) | AKG [cytosol] + estrone 3-sulfate [extracellular] => AKG [extracellular] + estrone 3-sulfate [cytosol] | several | - | SLC22A7 or SLC22A11 | -
Transport of 3-Hydroxy-Glutarate, Extracellular, Antiport | AKG [extracellular] + 3-Hydroxy-Glutarate [cytosol] <=> AKG [cytosol] + 3-Hydroxy-Glutarate [extracellular] | several | - | SLC22A8 | -
transport of AKG (cytosol to mitochondria) and L-2-aminoadipate (mitochondria to cytosol) | AKG [cytosol] + L-2-aminoadipate [mitochondria] <=> AKG [mitochondria] + L-2-aminoadipate [cytosol] | several | - | SLC25A21 | -
transport of 2-oxoadipate (cytosol to mitochondria) and AKG (mitochondria to cytosol) | 2-oxoadipate [cytosol] + AKG [mitochondria] <=> 2-oxoadipate [mitochondria] + AKG [cytosol] | several | - | SLC25A21 | 14598172
transport of AKG (cytosol to mitochondria) and succinate (mitochondria to cytosol) | AKG [cytosol] + succinate [mitochondria] <=> AKG [mitochondria] + succinate [cytosol] | several | - | SLC25A10 | 14598172, 17173541, 18406340, 10585886, 4424886, 4441366, 5099217, 8329439
transport of AKG (cytosol to mitochondria) and malate (mitochondria to cytosol) | AKG [cytosol] + malate [mitochondria] <=> AKG [mitochondria] + malate [cytosol] | several | - | SLC25A11 | 14598172, 17173541, 18406340, 10585886, 4424886, 4441366, 5099217, 8329439
transport of AKG (mitochondria to cytosol) and citrate (cytosol to mitochondria) | AKG [mitochondria] + citrate [cytosol] + H+ [cytosol] => AKG [cytosol] + citrate [mitochondria] + H+ [mitochondria] | several | - | SLC25A1 | 14598172
transport of AKG (cytosol to mitochondria) | AKG [cytosol] + Pi [mitochondria] => AKG [mitochondria] + Pi [cytosol] | several | - | SLC25A10 | 14598172, 10585886, 4424886, 4441366, 5099217, 8329439
transport of AKG (mitochondria to cytosol) and isocitrate (cytosol to mitochondria) | AKG [mitochondria] + H+ [cytosol] + isocitrate [cytosol] => AKG [cytosol] + H+ [mitochondria] + isocitrate [mitochondria] | several | - | - | 14598172
transport of AKG (cytosol to peroxisome) and isocitrate (peroxisome to cytosol) | AKG [cytosol] + isocitrate [peroxisome] => AKG [peroxisome] + isocitrate [cytosol] | several | - | HIF1A | 16919238, 14598172, 18406340, 8132483, 17173541
transport of AKG (cytosol to peroxisome) | AKG [cytosol] <=> AKG [peroxisome] | several | - | PXMP2 | 19352492
transport of citrate (cytosol to mitochondria) and isocitrate (mitochondria to cytosol) | citrate [cytosol] + isocitrate [mitochondria] <=> citrate [mitochondria] + isocitrate [cytosol] | several | - | SLC25A1 | 14598172
transport of citrate (mitochondria to cytosol) and malate (cytosol to mitochondria) | citrate [mitochondria] + H+ [mitochondria] + malate [cytosol] => citrate [cytosol] + H+ [cytosol] + malate [mitochondria] | several | - | SLC25A1 | 14598172, 18406340, 8132483, 16919238, 17173541
transport of citrate (mitochondria to cytosol) and PEP (cytosol to mitochondria) | citrate [mitochondria] + PEP [cytosol] <=> citrate [cytosol] + PEP [mitochondria] | several | - | SLC25A1 | 14598172
transport of cis-aconitate (cytosol to mitochondria) and citrate (mitochondria to cytosol) | cis-aconitate [cytosol] + citrate [mitochondria] <=> cis-aconitate [mitochondria] + citrate [cytosol] | several | - | SLC25A1 | 14598172
transport of cis-aconitate (cytosol to mitochondria) and isocitrate (mitochondria to cytosol) | cis-aconitate [cytosol] + isocitrate [mitochondria] <=> cis-aconitate [mitochondria] + isocitrate [cytosol] | several | - | SLC25A1 | 14598172
transport of cis-aconitate (mitochondria to cytosol) and PEP (cytosol to mitochondria) | cis-aconitate [mitochondria] + PEP [cytosol] <=> cis-aconitate [cytosol] + PEP [mitochondria] | several | - | SLC25A1 | 14598172
transport of AKG (mitochondria to cytosol) and cis-aconitate (cytosol to mitochondria) | AKG [mitochondria] + cis-aconitate [cytosol] + H+ [cytosol] => AKG [cytosol] + cis-aconitate [mitochondria] + H+ [mitochondria] | several | - | SLC25A1 | 14598172
Mitochondrial Carrier (Mc) Tcdb:2.A.29.7.2 | AKG [cytosol] + isocitrate [mitochondria] <=> AKG [mitochondria] + isocitrate [cytosol] | several | - | SLC25A1 | 14598172, 16919238, 17173541, 18406340, 8132483
Mitochondrial Carrier (Mc) Tcdb:2.A.29.7.2 | AKG [cytosol] + citrate [mitochondria] <=> AKG [mitochondria] + citrate [cytosol] | several | - | SLC25A1 | 14598172, 16919238, 17173541, 18406340, 8132483
Mitochondrial Carrier (Mc) Tcdb:2.A.29.7.2 | AKG [cytosol] + cis-aconitate [mitochondria] <=> AKG [mitochondria] + cis-aconitate [cytosol] | several | - | SLC25A1 | 14598172, 16919238, 17173541, 18406340, 8132483
transport of cis-aconitate (cytosol to mitochondria) and succinate (mitochondria to cytosol) | cis-aconitate [cytosol] + H+ [cytosol] + succinate [mitochondria] => cis-aconitate [mitochondria] + H+ [mitochondria] + succinate [cytosol] | several | - | SLC25A1 | 14598172
Mitochondrial Carrier (Mc) Tcdb:2.A.29.7.2 | cis-aconitate [mitochondria] + succinate [cytosol] <=> cis-aconitate [cytosol] + succinate [mitochondria] | several | - | SLC25A1 | 14598172, 16919238, 17173541, 18406340, 8132483
transport of cis-aconitate (cytosol to mitochondria) and malate (mitochondria to cytosol) | cis-aconitate [cytosol] + H+ [cytosol] + malate [mitochondria] => cis-aconitate [mitochondria] + H+ [mitochondria] + malate [cytosol] | several | - | SLC25A1 | 14598172
Mitochondrial Carrier (Mc) Tcdb:2.A.29.7.2 | cis-aconitate [mitochondria] + malate [cytosol] <=> cis-aconitate [cytosol] + malate [mitochondria] | several | - | SLC25A1 | 14598172, 16919238, 17173541, 18406340, 8132483
transport of cis-aconitate (cytosol to mitochondria) and oxalate (mitochondria to cytosol) | cis-aconitate [cytosol] + H+ [cytosol] + oxalate [mitochondria] => cis-aconitate [mitochondria] + H+ [mitochondria] + oxalate [cytosol] | several | - | - | 14598172
Mitochondrial Carrier (Mc) Tcdb:2.A.29.7.2 | cis-aconitate [mitochondria] + oxalate [cytosol] <=> cis-aconitate [cytosol] + oxalate [mitochondria] | several | - | SLC25A1 | 14598172, 16919238, 17173541, 18406340, 8132483
Transport of Cis-Aconitate, Extracellular | cis-aconitate [cytosol] + 3 Na+ [cytosol] <=> cis-aconitate [extracellular] + 3 Na+ [extracellular] | several | - | - | -

Subsystem: Transport reactions